Regulog: LexA - Desulfuromonadales
Species: Desulfuromonadales
Database: RegPrecise 3
Biological process: SOS response
Effector: DNA damage
Regulator family: LexA
Regulator type: Transcription factor
Regulation mode: repressor
Genomes: Geobacter uraniumreducens Rf4 (3 genes); Geobacter sulfurreducens PCA (4 genes); Geobacter metallireducens GS-15 (3 genes); Pelobacter carbinolicus str. DSM 2380 (2 genes); Geobacter lovleyi SZ (2 genes); Geobacter sp. M21 (3 genes)
Most common sites: GGTTATCATTTGACAACT, GGTTTTCTGATAAAAACC, GGTTGTCACATGTATACC, GGTTGACATATGTCAACC, GGTTGGCACATGTGAACC, GGCAGGCATAAGATAACC

Regulated gene orthologs, most conserved first:
- lexA (SOS-response repressor and protease LexA (EC 3.4.21.88)): 6 of 6 genomes (Gura_1142, GSU0041, Gmet_1439, Pcar_1739, Glov_1232, GM21_2490)
- Gmet_1440 (Conserved hypothetical protein): 4 of 6 genomes (Gura_1141, GSU0042, Gmet_1440, GM21_2491)
- dinB (DNA polymerase IV (EC 2.7.7.7)): 4 of 6 genomes (GSU0043, Gmet_1441, Glov_1070, GM21_2492)
- Gura_0162 (Predicted restriction-modification system): 2 of 6 genomes (Gura_0162, Pcar_0121)
